RHEA:53268: D-tagatose 3-epimerase

Enzyme classification: EC 5.1.3.31, D-tagatose 3-epimerase
Equation: L-ribulose = L-xylulose
Participants:
- L-ribulose: CHEBI:16880; formula C5H10O5, charge 0; SMILES O=C(CO)[C@@H](O)[C@@H](O)CO
- L-xylulose: CHEBI:17399; formula C5H10O5, charge 0; SMILES O=C(CO)[C@H](O)[C@@H](O)CO
Reaction SMILES (left to right): O=C(CO)[C@@H](O)[C@@H](O)CO>>O=C(CO)[C@H](O)[C@@H](O)CO
Status: approved, chemically balanced.

Enzymes curated in Swiss-Prot (4 proteins, 4 organisms):
- Arthrobacter globiformis: DAE, Ketose 3-epimerase (A0A1L7NQ96; experimental; PMID:30279320)
- Mesorhizobium japonicum (strain LMG 29417 / CECT 9101 / MAFF 303099) (Mesorhizobium loti (strain MAFF 303099)): mll3595, L-ribulose 3-epimerase (Q98FW0; experimental; PMID:23470755)
- Methylomonas sp. (strain DH-1): AYM39_05640, L-ribulose 3-epimerase (A0A172U6X0; experimental; PMID:33838083)
- Thermotoga maritima (strain ATCC 43589 / DSM 3109 / JCM 10099 / NBRC 100826 / MSB8): iolO, 5-keto-L-gluconate epimerase (Q9WYP7; experimental; PMID:28258150)

Literature: PMID:30279320, PMID:28258150, PMID:23470755
